Curated chemical-gene interactions, Comparative Toxicogenomics Database
Organism: Poecilia reticulata

The compound results in increased activity of protein:
- ESR1 (PMID 24689804)

Compound: bisphenol A (MeSH C006780)
